Pathway: malonyl-CoA biosynthesis
Organism: Nasturtium officinale (Watercress) (Rorippa nasturtium-aquaticum)

Class: Lipid metabolism

Sub-pathway: malonyl-CoA from acetyl-CoA
Step 1 of 1: Acetyl-coenzyme A carboxylase carboxyl transferase subunit beta, chloroplastic, gene accD, UniProt A4QLU2, EC 2.1.3.15
  N(6)-carboxybiotinyl-L-lysyl-[protein] + acetyl-CoA = N(6)-biotinyl-L-lysyl-[protein] + malonyl-CoA [RHEA:54728]
  Cofactors: Zn(2+)
  Location: Plastid, chloroplast stroma
  Evidence for the pathway: by sequence model
